Betulinic acid
Organism: Homo sapiens

Receptors in cell-cell communication lists:
1. GPBAR1 (G protein-coupled bile acid receptor 1): listed by MetaLinksDB; metabolite binding; score 392